2-tert-butylhydroquinone
organism not stated, Comparative Toxicogenomics Database, MeSH C018855

2-tert-butylhydroquinone results in increased expression of:
- ATF3, GSTP1 (PMID 22174413)

2-tert-butylhydroquinone results in increased expression of promoter:
- GCLC, GCLM (PMID 20810208)

2-tert-butylhydroquinone results in decreased expression of:
- MITFA (PMID 22174413)

2-tert-butylhydroquinone results in increased activity of protein:
- NFE2L2 (PMID 22476201)

Interactions in context:
- NFE2L2A affects the reaction [2-tert-butylhydroquinone results in increased expression of GSTP1] (PMID 22174413)
- 2-tert-butylhydroquinone promotes the reaction [[NFE2L2 protein binds to HMOX1 promoter] which results in increased expression of HMOX1 mRNA] (PMID 21107535, 21107535)
- 2-tert-butylhydroquinone promotes the reaction [[[NFE2L2 protein binds to MAF protein] which binds to HMOX1 promoter] which results in increased expression of HMOX1 mRNA] (PMID 15832810, 15832810)
- NFE2L2A affects the reaction [2-tert-butylhydroquinone results in decreased expression of MITFA] (PMID 22174413)
